MNXR130061: aldose reductase

Reaction: D-sorbitol-(13)C6 + NADP(+) = H(+) + D-allose + NADPH
Mass and charge balanced.
Compounds:
- D-sorbitol-(13)C6 (MNXM151930; chebi:138264), C6H14O6, charge 0, SMILES OC[C@@H](O)[C@@H](O)[C@@H](O)[C@@H](O)CO
- NADP(+) (MNXM5; chebi:58349), C21H25N7O17P3, charge -3, SMILES NC(=O)C1=CC=C[N+]([C@@H]2O[C@H](COP(=O)([O-])OP(=O)([O-])OC[C@H]3O[C@@H](N4C=NC5=C4N=CN=C5N)[C@H](OP(=O)([O-])[O-])[C@@H]3O)[C@@H](O)[C@H]2O)=C1
- H(+) (MNXM1; mnx:PROTON), H, charge 1, SMILES [H+]
- D-allose (MNXM732104; chebi:40822), C6H12O6, charge 0, SMILES O=C[C@H](O)[C@H](O)[C@H](O)[C@H](O)CO
- NADPH (MNXM738702; chebi:57783), C21H26N7O17P3, charge -4, SMILES NC(=O)C1=CN([C@@H]2O[C@H](COP(=O)([O-])OP(=O)([O-])OC[C@H]3O[C@@H](N4C=NC5=C4N=CN=C5N)[C@H](OP(=O)([O-])[O-])[C@@H]3O)[C@@H](O)[C@H]2O)C=CC1
EC numbers: 1.1.1.21 (aldose reductase)

The same reaction in each source database:
- SABIO-RK 10809: H+ + NADPH + D-Allose = NADP+ + D-Allitol
